REG1A: pathway-derived functional interactions
Reactome functional interaction network. Organism: Homo sapiens.

REG1A is acted on by [expression control] STAT1, STAT3.